Caption: Proposed biosynthetic pathway for compounds 6–20 [,,,].
Paper: Unusual Secondary Metabolites from the Mangrove Ecosystems: Structures, Bioactivities, Chemical, and Bio-Syntheses. Meng-Jun Wu, et al. Mar Drugs. 2022 Aug;20(8):535. PMC9410182, S1
Pathway figure: Unusual Secondary Metabolites from the Mangrove Ecosystems: Structures, Bioactivities, Chemical, and Bio-Syntheses
